Organism: Homo sapiens
Source: CellChatDB, category

Members (696):
1. ACKR1, ACKR2, ACKR3, ACKR4, ACVR2A, ACVR2B, ADCYAP1, ADCYAP1R1, ADIPOQ, ADIPOR1, ADIPOR2, ADM, AGRP, AGT, AGTR1, AGTR2, ALK, AMH, ANGPT1, ANGPT2, ANGPTL1, ANGPTL2, ANGPTL3, ANGPTL4, ANGPTL7, ANXA1, APCDD1, APELA, APLN, APLNR, AREG, ARTN, AVP, AVPR1A, AVPR1B, AVPR2, AXL, BAG6, BAMBI, BDKRB1, BDKRB2, BDNF, BMP10, BMP15, BMP2, BMP3, BMP4, BMP5, BMP6, BMP7
2. BMP8A, BMP8B, BOC, BSG, BTC, BTLA, C3, C3AR1, C4A, C5, C5AR1, CALCA, CALCB, CALCR, CALCRL, CAP1, CCK, CCKAR, CCKBR, CCL1, CCL11, CCL13, CCL14, CCL15, CCL16, CCL17, CCL18, CCL19, CCL2, CCL20, CCL21, CCL22, CCL23, CCL24, CCL25, CCL26, CCL27, CCL28, CCL3, CCL3L1, CCL4, CCL5, CCL7, CCL8, CCR1, CCR10, CCR2, CCR3, CCR4, CCR5
3. CCR6, CCR7, CCR8, CCR9, CD27, CD4, CD40LG, CD44, CD70, CDH11, CDH5, CDON, CER1, CGA, CHRD, CHRNA1, CHRNA10, CHRNA2, CHRNA3, CHRNA4, CHRNA5, CHRNA6, CHRNA7, CHRNA9, CHRNB1, CHRNB2, CHRNB3, CHRNB4, CHRND, CHRNE, CHRNG, CLCF1, CMKLR1, CMKLR2, CNTF, CORT, CR2, CRH, CRHR1, CRHR2, CSF1, CSF1R, CSF2, CSF3, CSF3R, CTF1, CTSG, CX3CL1, CX3CR1, CXCL1
4. CXCL10, CXCL11, CXCL12, CXCL13, CXCL16, CXCL2, CXCL3, CXCL5, CXCL6, CXCL8, CXCL9, CXCR1, CXCR2, CXCR3, CXCR4, CXCR5, CXCR6, DCN, DHH, DKK1, DKK2, DKK4, DRAXIN, EDA, EDA2R, EDAR, EDN1, EDN2, EDN3, EDNRA, EDNRB, EGF, EGFR, EMILIN1, ENG, ENHO, ENPP1, EPO, EPOR, ERBB3, ERBB4, EREG, F2, F2R, F2RL1, F2RL2, F2RL3, FAS, FASLG, FGF1
5. FGF10, FGF16, FGF17, FGF18, FGF19, FGF2, FGF20, FGF21, FGF22, FGF23, FGF3, FGF4, FGF5, FGF6, FGF7, FGF8, FGF9, FGFR1, FGFR2, FGFR3, FGFR4, FLT1, FLT3, FLT3LG, FLT4, FMOD, FPR1, FPR2, FPR3, FRZB, FSHB, FSHR, FST, FZD1, FZD10, FZD2, FZD3, FZD4, FZD5, FZD6, FZD7, FZD8, FZD9, GAL, GALP, GALR1, GALR2, GALR3, GAS1, GAS6
6. GCG, GCGR, GDF1, GDF10, GDF11, GDF15, GDF2, GDF3, GDF5, GDF6, GDF7, GDF9, GDNF, GH1, GHR, GHRH, GHRHR, GHRL, GHSR, GIP, GIPR, GLP1R, GLP2R, GNRH1, GNRHR, GPC4, GPR19, GPR37, GPR37L1, GPR83, GREM1, GREM2, GRN, GRP, GRPR, GUCA2A, GUCA2B, GUCY2C, GZMA, HAVCR2, HBEGF, HCRT, HCRTR1, HCRTR2, HGF, HHIP, IAPP, IFNA10, IFNA13, IFNA14
7. IFNA16, IFNA17, IFNA2, IFNA21, IFNA4, IFNA5, IFNA6, IFNA7, IFNA8, IFNB1, IFNE, IFNG, IFNK, IFNW1, IGF1, IGF1R, IGF2, IGF2R, IGFBP1, IGFBP2, IGFBP3, IGFBP4, IGFBP5, IGFBP6, IGFL3, IGFLR1, IHH, IL10, IL11, IL13, IL13RA1, IL13RA2, IL15, IL16, IL17A, IL17B, IL17C, IL17F, IL17RB, IL17RD, IL18, IL19, IL1A, IL1B, IL1F10, IL1R2, IL1RN, IL2, IL20, IL21
8. IL22, IL24, IL25, IL26, IL3, IL31, IL33, IL34, IL36A, IL36B, IL36G, IL36RN, IL37, IL4, IL4R, IL5, IL6, IL7, IL9, INHBA, INHBB, INHBC, INHBE, INS, INSL3, INSL5, INSR, KDR, KISS1, KISS1R, KIT, KITLG, KL, KLB, KLK1, KLK14, KLK2, KLK3, KLK4, KLK5, KLK6, KLK7, KLK8, KNG1, LEAP2, LEFTY1, LEFTY2, LEP, LEPR, LGALS9
9. LHB, LHCGR, LIF, LILRB3, LRP1, LRP2, LTA, LTBP1, LTBR, MARCO, MAS1, MC1R, MC2R, MC3R, MC4R, MC5R, MCAM, MCHR1, MDK, MERTK, MET, MIF, MPL, MSTN, MT-RNR2, NAMPT, NBL1, NCL, NCR3, NGF, NGFR, NMB, NMBR, NMS, NMU, NMUR1, NMUR2, NODAL, NOG, NOTUM, NPB, NPBWR1, NPFF, NPFFR1, NPFFR2, NPPA, NPPB, NPPC, NPR1, NPR2
10. NPR3, NPS, NPSR1, NPVF, NPW, NPY, NPY1R, NPY2R, NPY4R, NPY5R, NPY6R, NRG1, NRG2, NRG3, NRG4, NRP1, NRP2, NRTN, NTF3, NTF4, NTRK1, NTRK2, NTRK3, NTS, NTSR1, NTSR2, OPRD1, OPRK1, OPRL1, OPRM1, OSM, OSTN, OXT, OXTR, P4HB, PARD3, PDGFA, PDGFB, PDGFC, PDGFD, PDGFRA, PDGFRB, PDYN, PENK, PF4, PF4V1, PGF, PLAU, PLAUR, PLG
11. PLXND1, PMCH, POMC, PORCN, POSTN, PPBP, PPIA, PPY, PRL, PRLH, PRLHR, PRLR, PROC, PROCR, PROK1, PROK2, PROKR1, PROKR2, PROS1, PRSS1, PRSS2, PRSS3, PSAP, PSPN, PTH, PTH1R, PTH2, PTH2R, PTHLH, PTN, PTPRB, PTPRC, PTPRD, PTPRF, PTPRS, PTPRZ1, PYY, QRFP, QRFPR, RAET1E, RARRES2, RBP4, RETN, RLN1, RLN3, RNF43, ROBO1, ROBO2, ROR1, ROR2
12. RSPO1, RSPO2, RSPO3, RSPO4, RXFP1, RXFP2, RXFP3, RXFP4, RYK, SAA1, SCGB3A2, SCT, SCTR, SDC1, SDC2, SDC3, SDC4, SEMA3A, SEMA3B, SEMA3C, SEMA3D, SEMA3E, SEMA3F, SEMA3G, SERPINF1, SFRP1, SFRP2, SFRP4, SFRP5, SHH, SLIT1, SLIT2, SLITRK1, SLITRK2, SLITRK3, SLITRK4, SLITRK5, SLITRK6, SLURP1, SLURP2, SORT1, SOST, SOSTDC1, SPARC, SPP1, SST, SSTR1, SSTR2, SSTR3, SSTR4
13. SSTR5, STRA6, TAC1, TAC3, TAC4, TACR1, TACR2, TACR3, TAFA4, TEK, TGFA, TGFB1, TGFB2, TGFB3, TGFBR2, THBS1, THPO, TIE1, TLR4, TMEM219, TNF, TNFRSF10A, TNFRSF11A, TNFRSF11B, TNFRSF12A, TNFRSF13B, TNFRSF13C, TNFRSF14, TNFRSF17, TNFRSF18, TNFRSF1A, TNFRSF1B, TNFRSF25, TNFRSF4, TNFRSF8, TNFRSF9, TNFSF10, TNFSF11, TNFSF12, TNFSF13, TNFSF13B, TNFSF14, TNFSF15, TNFSF18, TNFSF4, TNFSF8, TNFSF9, TRH, TRHR, TSHB
14. TSHR, TSLP, TUB, TULP1, TULP2, TYRO3, UCN, UCN2, UCN3, ULBP1, ULBP2, ULBP3, UTS2, UTS2B, UTS2R, VEGFA, VEGFB, VEGFC, VEGFD, VIP, VIPR1, VIPR2, WIF1, WNT1, WNT10A, WNT10B, WNT11, WNT16, WNT2, WNT2B, WNT3, WNT3A, WNT4, WNT5A, WNT5B, WNT6, WNT7A, WNT7B, WNT8A, WNT8B, WNT9A, WNT9B, XCL1, XCL2, XCR1, ZNRF3

Category: Secreted Signaling